Expression of Jejunal Taste Receptors in Women with Morbid Obesity
Expression of Jejunal Taste Receptors in Women with Morbid Obesity. Laia Bertran, et al. Nutrients. 2021 Jul;13(7):2437. PMC8308737, F1

Nutrient taste receptors signaling in enteroendrocrine cells. The detection of sugars molecules is mediated by TAS1R2–TAS1R3, umami sensing is achieved by TAS1R1–TAS1R3 and bitter detection is mediated by the TAS2R family. When nutrients bind their receptors, the signaling pathway is activated, causing an increase of intracellular calcium that ultimately induces the release of hormones involved in the process of satiety and metabolic homeostasis []. Obesity seems to deregulate this pathway but the precise mechanism is still unknown []. TAS1, taste 1 receptor family; TAS2, taste 2 receptor family; GNAI1, guanine nucleotide-binding protein G; PLβ2, phosphatidylinositol phospholipase C; IP3, inositol trisphosphate; Ca2+, calcium 2+.
